Text mining of the figure suggests these Homo sapiens genes: NAPA, CA1, POR, PGP, MSC

Caption: Predicted general metabolism and solute transport in T. gammatolerans. (a) Modified Embden-Meyerhof glycolytic pathway. (b) Pyruvate degradation. (c) Pentose phosphate synthesis and carbon dioxide fixation. (d) Pseudo tricarboxylic acid cycle. (e) Amino acid degradation. (f) Oxygen and reactive oxygen species detoxication. The transporters and permeases deduced from the annotatable CDSs are grouped by substrate specificity: anions (blue), amino acids/dipeptides (green), cations (pink), heavy metal or drug (black), carbohydrates (yellow) and unknown (grey). Dashed lines represent pathways not yet experimentally validated in Thermococcales species. Red illustrates proteins only found in T. gammatolerans or shared with T. onnurineus (Mhy1, Mhy2 and F420 dehydrogenase). A detailed legend of Figure 5, including gene ID, is available in Additional data file 5.
Paper: Genome analysis and genome-wide proteomics of Thermococcus gammatolerans, the most radioresistant organism known amongst the Archaea. Yvan Zivanovic, et al. Genome Biol. 2009;10(6):R70-R70. PMC2718504, F5
Pathway figure: Predicted general metabolism and solute transport in T
